CEP44 (Homo sapiens): relations recorded in Comparative Toxicogenomics Database
This database curates links between chemicals and genes. Its gene-to-gene pairs are inferred by rule, often only because both genes are linked to the same chemical, so the cited papers may not show a direct effect.

CEP44 has its expression controlled by NOG [PMID 27188386].
CEP44 has its state changed by AQP7 [PMID 11972053, 32406909]; AQP9 [PMID 11972053, 19341753, 32406909]; AS3MT [PMID 28537708, 32406909]; CTSL [PMID 23968587, 32406909]; GSTO1 [PMID 16930657, 32406909]; OGA; PNP [PMID 12928150, 19248796, 32406909]; SLCO1B1 [PMID 16479312, 32406909].
CEP44 is affected by aflatoxin B1 [PMID 27153756]; all-trans-retinoic acid [PMID 23724009, 33167477]; aristolochic acid A [PMID 33212167]; arsenite(3-) [PMID 32406909]; atrazine [PMID 22378314]; benzo[a]pyrene [PMID 21632981, 22316170]; bisphenol A [PMID 29275510, 36232920]; butanal [PMID 26079696]; dorsomorphin [PMID 27188386]; enzyme inhibitor [PMID 23301498]; folic acid [PMID 21867686]; genistein [PMID 26865667]; pentanal [PMID 26079696]; potassium chromate [PMID 22714537]; silicon dioxide [PMID 25895662]; sunitinib [PMID 31533062]; temozolomide [PMID 31758290]; testosterone [PMID 33359661]; tunicamycin [PMID 22378314]; urethane [PMID 28818685]; valproic acid [PMID 23179753, 26272509, 27188386, 29154799]; vorinostat [PMID 27188386].
CEP44 is in a complex with G3BP1.